Probable palmitoyltransferase ZDHHC11B (gene ZDHHC11B, UniProt P0C7U3, HMDBP12034); also called Zinc finger DHHC domain-containing protein 11B, DHHC-11B

Organism: Homo sapiens
EC: 2.3.1.225

Reactions:
Palmityl-CoA +protein-cysteine = S-palmitoyl protein+ Coenzyme A + protein-cysteine = S-palmitoyl protein (experimental data)

Associated metabolites:
Palmityl-CoA; Coenzyme A

Gene Ontology:
Cellular component: integral to membrane
Molecular function: metal ion binding; zinc ion binding; transferase activity, transferring acyl groups